MNXR167989: reaction in the MetaNetX namespace

Reaction: a 1-acyl-2-hexadecanoyl-sn-glycero-3-phospho-(1D-myo-inositol) (MNXM101265) + sn-glycerol 3-phosphocholine (MNXM1369256) = 1-hexadecanoyl-sn-glycero-3-phosphocholine (MNXM1107742) + a 1-acyl-sn-glycero-3-phospho-(1D-myo-inositol) (MNXM1370030)
Not balanced or not checked.
Compounds:
- a 1-acyl-2-hexadecanoyl-sn-glycero-3-phospho-(1D-myo-inositol) (MNXM101265; chebi:64874), C26H47O13P*, charge -1, SMILES [*]C(=O)OC[C@H](COP(=O)([O-])O[C@@H]1[C@H](O)[C@H](O)[C@@H](O)[C@H](O)[C@H]1O)OC(=O)CCCCCCCCCCCCCCC
- sn-glycerol 3-phosphocholine (MNXM1369256; chebi:16870), C8H20NO6P, charge 0, SMILES C[N+](C)(C)CCOP(=O)([O-])OC[C@H](O)CO
- 1-hexadecanoyl-sn-glycero-3-phosphocholine (MNXM1107742; chebi:72998), C24H50NO7P, charge 0, SMILES CCCCCCCCCCCCCCCC(=O)OC[C@@H](O)COP(=O)([O-])OCC[N+](C)(C)C
- a 1-acyl-sn-glycero-3-phospho-(1D-myo-inositol) (MNXM1370030; chebi:64771), C10H17O12P*, charge -1, SMILES [*]C(=O)OC[C@@H](O)COP(=O)([O-])O[C@@H]1[C@H](O)[C@H](O)[C@@H](O)[C@H](O)[C@H]1O

The same reaction in each source database:
- Rhea 41352: a 1-acyl-sn-glycero-3-phospho-(1D-myo-inositol) + 1-hexadecanoyl-sn-glycero-3-phosphocholine = a 1-acyl-2-hexadecanoyl-sn-glycero-3-phospho-(1D-myo-inositol) + sn-glycerol 3-phosphocholine
